Reactions and enzymes of one metabolic pathway
1. UDP-alpha-D-glucose + 2 NAD+ + H2O = UDP-alpha-D-glucuronate + 2 NADH + 2 H+
   enzyme: UDP-glucose 6-dehydrogenase (EC 1.1.1.22) [Homo sapiens UGDH; Mus musculus Ugdh; Escherichia coli K-12 ugd; Arabidopsis thaliana UGD1, UGD2, UGD3, UGD4; Bacillus subtilis subsp. subtilis str. 168 tuaD, ytcA, ywqF]
   note: natural substrates
   ids: KEGG R00286; MetaCyc UGD-RXN; SABIO-RK 784,8582; BRENDA BR29260
Gene names in square brackets are Swiss-Prot proteins with that EC number.

Pathway: UDP-alpha-D-glucuronate biosynthesis (from UDP-glucose) (MetaCyc pathway; reactions matched in BKMS-react)